TAS2R9 (taste receptor, type 2, member 9)
Signalling relations curated in SPIKE. Organism: Homo sapiens.

- Member of: TASTE2 (family)